# The Divergicin A (Divergicin A) Family (TC 1.C.27)

Transporter Classification Database family. Class 1: Channels/Pores; subclass 1.C: Pore-Forming Toxins (Proteins and Peptides). Superfamily: A Bacterial Bacteriocin (BB) Superfamily. 8 transport systems.

1.C.27.1.1  Class IIc Sec-secreted bacteriocin Divergicin A precursor (DvnA) Gram-positive bacteria
Example: DvnA of Carnobacterium (Cactobacillus) divergens
Substrates: molecule
Protein: Q3SAX6 - Divergicin A - Carnobacterium divergens - 2 TMS
PMIDs: 7768812, 16385127

1.C.27.1.2  Hypothetical protein KPK_A0149Gram-negative bacteriaKPK_A0149 of Klebsiella pneumoniae
Protein: B5RK71 - Hypothetical protein KPK_A0149 - Klebsiella pneumoniae (strain 342) - 1 TMS - Cell membrane / Multi-pass membrane protein
PMIDs: 18654632

1.C.27.1.3  Hypothetical protein Smed_3677Gram-negative bacteriaSmed_3677 of Sinorhizobium medicae
Protein: A6UFR0 - Hypothetical protein Smed_3677 - Sinorhizobium medicae (strain WSM419) - 2 TMS - Cell membrane / Multi-pass membrane protein
Pfam: PF06823

1.C.27.1.4  Bacteriocin of 128 aas and 2 N-terminal TMSs.
Example: Bacteriocin of Acidovorax sp. CF316
Protein: J0KJ93 - Bacteriocin - Acidovorax sp. CF316 - 2 TMS

1.C.27.1.5  
Substrates: molecule

1.C.27.2.1  Aquaticin, a bacteriocin-like protein of 86 aas with 1 C-terminal TMS. It is trypsin-resistant and remarkably heat-sensitive, being damaged at 45 degrees C to 55 degrees C. It resembles contracted tails of bacteriophage T4 (Smarda 1987).
Example: Aquaticin of Budvicia aquatica
Protein: WP_261865724.1 - bacteriocin - Budvicia aquatica - 1 TMS

1.C.27.2.2  Bacteriocin of 78 aas with 1 C-terminal TMS.
Example: Bacteriiocin of Vibrio phage douglas 12A4
Protein: M4MB50 - Bacteriocin - Vibrio phage douglas 12A4 - 1 TMS

1.C.27.2.3  Putative bacteriocin of 93 aas and 1 C-terminal TMS.
Example: Putative bacteriocin of Dentiscutata erythropus
Protein: CAG8444431.1 - 26264_t:CDS:2 - Dentiscutata erythropus - 1 TMS